Variant: MYL3 mutation
KEGG variant 4634v1, Homo sapiens
Type: Loss of function
Gene: MYL3  myosin light chain 3

Variations
  mutaions; OmimVar: 160790

Networks
  Cytoskeleton in muscle cells (nt06539)

Diseases
  Hypertrophic cardiomyopathy (H00292)

References
  Olson TM et al. Myosin light chain mutation causes autosomal recessive cardiomyopathy with mid-cavitary hypertrophy and restrictive physiology. Circulation 105:2337-40 (2002) doi:10.1161/01.cir.0000018444.47798.94
  Kamien B et al. Bi-allelic MYH3 loss-of-function variants cause a lethal form of contractures, pterygia, and spondylocarpotarsal fusion syndrome 1B. Neuromuscul Disord 32:445-449 (2022) doi:10.1016/j.nmd.2022.03.007
